Pathway figure: Proposed mechanism
Paper: Critical Roles of Notch and Wnt/β-Catenin Pathways in the Regulation of Hyperplasia and/or Colitis in Response to Bacterial Infection. Ishfaq Ahmed, et al. Infect Immun. 2012 Sep;80(9):3107-3121. PMC3418747, Fig 8
Candidate Homo sapiens genes, from OCR of the figure and alias matching: WNT3A, WNT8A, WNT16, NOTCH4, NOTCH2, NOTCH3, WNT7A, WNT2B, WNT7B, CASP14, WNT1, WNT5B, WNT2, NOTCH1, WNT6, WNT10B, WNT10A, WNT4, WNT11, WNT5A, WNT9A, WNT3, WNT8B, WNT9B

Caption: Proposed mechanism. Infection of either NIH:Swiss or core-3−/− mice with C. rodentium leads to colonic crypt hyperplasia which is associated with activation of both the Wnt/β-catenin and Notch pathways. Acute blockade of Notch signaling via DBZ before the onset of C. rodentium-induced crypt cell proliferation (A) also inhibits the Wnt/β-catenin pathway, leading to abrogation of hyperplasia. Late blocking after the onset of C. rodentium-induced crypt cell hyperproliferation fails to inhibit either the Wnt/β-catenin pathway or crypt hyperplasia (B). Chronic inhibition of the Notch pathway leads to an inability of the mucosa to regenerate, and along with defects in barrier function, it may trigger colitis (dotted lines). Dietary intervention with either bael or curcumin restores signaling via the two pathways, which may be associated with a restoration of barrier function and amelioration of colitis (dotted lines).
